# SIRT3
Organism: Homo sapiens
Identifier: Q9NTG7
Protein name: NAD-dependent protein deacetylase sirtuin-3, mitochondrial

Regulation collected from pathway and interaction resources:
- CCNB1+CDK1 complex activates SIRT3 [SIGNOR; PMID 26141949]
- CDK1 (Cyclin-dependent kinase 1) activates SIRT3 [PhosphoSite, REACH, RLIMS-P, SIGNOR, Sparser, iPTMnet; PMID 26141949]
- FLT3 (Receptor-type tyrosine-protein kinase FLT3) inhibits SIRT3 [SIGNOR; PMID 34289383]
- PPARG (Peroxisome proliferator-activated receptor gamma) induces transcription of SIRT3 [ExTRI, NTNU.Curated; PMID 21454513]
- hsa-miR-505 targets the mRNA of SIRT3 [miRTarBase; PMID 33385630, 34646424]
- hsa-miR-421 targets the mRNA of SIRT3 [miRTarBase; PMID 27107702]
- Small molecules without a cited paper, each acts on SIRT3: 6918837 [CancerDrugsDB]
- Phosphorylation at Thr150 by CDK1 [PhosphoSite, REACH, SIGNOR, Sparser; PMID 26141949]; CCNB1 [SIGNOR; PMID 26141949]
- Phosphorylation at Ser159 by CDK1 [PhosphoSite, REACH, RLIMS-P, SIGNOR, Sparser; PMID 26141949]; CCNB1 [SIGNOR; PMID 26141949]
- Phosphorylation at Tyr226 by FLT3 [SIGNOR; PMID 34289383]
- Binding partners, no direction known: DNM1L [HPRD, SPIKE; PMID 16169070]; PEX5 [HPRD, SPIKE; PMID 16189514]

Intercellular roles and location: intracellular, receptor